Reaction: Acetylglucosamine--N-acetylmuramoyl-(tetrapeptide) diphospho-undecaprenol dimer with L-(gly)5-D cross-link strand length 26 [side 1] + 94 D-alanine [side 2] + 25 undecaprenyl diphosphate [side 1] = 26 Peptide [side 1] + 78 H2O [side 2]
Not balanced or not checked. Transport between compartments.
Compounds:
- Acetylglucosamine--N-acetylmuramoyl-(tetrapeptide) diphospho-undecaprenol dimer with L-(gly)5-D cross-link strand length 26 (MNXM1092424; biggM:PG__L)
- D-alanine (MNXM1105731; chebi:57416), C3H7NO2, charge 0, SMILES C[C@@H]([NH3+])C(=O)[O-]
- undecaprenyl diphosphate (MNXM1364680; chebi:53042), C55H92O7P2, charge 0, SMILES CC(C)=CCCC(C)=CCCC(C)=CCCC(C)=CCCC(C)=CCCC(C)=CCCC(C)=CCCC(C)=CCCC(C)=CCCC(C)=CCCC(C)=CCOP(=O)(O)OP(=O)(O)O
- Peptide (MNXM729068; biggM:pepd)
- H2O (WATER; mnx:WATER), H2O, charge 0, SMILES [H]O[H]

The same reaction in each source database:
- BiGG: 94 D-Alanine [cytosol] + 26 H+ [cytosol] + Acetylglucosamine--N-acetylmuramoyl-(tetrapeptide) diphospho-undecaprenol dimer with L-(gly)5-D cross-link strand length 26 [w] + 25 Undecaprenyl diphosphate [w] = 78 H2O H2O [cytosol] + 26 Peptide C2H4NO2RC2H2NOR [w]

Names: Peptidoglycan dimer transpeptidation (long strand)

Source identifiers: BiGG PDTL
MetaNetX MNXR160473
